Relations of Homo sapiens KDM4C in PhosphoSitePlus, through Pathway Commons

KDM4C has its phosphorylation controlled by EIF2AK2 [PMID 31888886].